Regulated operon: yfhP
Species: Bacillus subtilis 168
Database: DBTBS 4.1

Genes
Genes Synonyms Direction Genome position Function COG ID
yfhP
- 934457..935440 COG1988R

Operon evidence: Northern blotting (1.1 kb transcript)
Reference: Yamamoto H, et al. (1999), BSORF

Promoters

Binding factor Regulation Location Absolute position Binding seq.(cis-element) Experimental evidence
SigK Promoter ND 935567..935604 GTTGTACACTAAGGGCACAGTACGATAATATGTTACAT Fujita M (1999): in-vitro transcription
Yamamoto H, et al. (1999): NB RG
SigK Promoter ND 935555..935593 AGGGCACAGTACGATAATATGTTACATTAAATAGTAATA Fujita M (1999): in-vitro transcription
Yamamoto H, et al. (1999): NB RG
unknown Promoter -40:+7 935581..935627 CGCTTTTCTTTAGACTGTTTTTTGTTGTACACTAAGGGCACAGTACG Yamamoto H, et al. (1999): NB PE
YfhP Negative ND ND ND Yamamoto H, et al. (1999): PE RG (during exponential growth)

Terminator

Terminator sequence Absolute position Position from stop codon Free energy [kcal/mol] Downstream of
TTAAAGCTCGGCTCTATATAGAGCCGGGCTTTTTACGTCTTATA
     >>>>>>>>>>    <<<<<<<<<<
934449..934472
-15..8
-20.2
yfhP
